Acp1 (MGI:MGI:87881)
GO-CAM causal activity model. Organism: Mus musculus.

Annotated activities:
- Acp1 has acid phosphatase activity [PMID 7323947]
- Acp1 has phosphatase activity [PMID 9824304]
Other statements:
- Acp1 (located in cytosol) [PMID 26213100]
- Acp1 (located in sarcolemma (part of heart)) [PMID 26213100]